Receptor: MC1R
Organism: Homo sapiens
Protein name: Melanocyte-stimulating hormone receptor

Ligands in cell-cell communication lists:
1. POMC (Pro-opiomelanocortin): listed by Baccin 2019 (via LIANA), CellChatDB (via LIANA), CellChatDB v2, CellPhoneDB (via LIANA), CellPhoneDB v5, CellTalkDB, Cellinker (via LIANA), ConnectomeDB2025, Guide to Pharmacology (via LIANA), HPMR (via LIANA), LIANA consensus, LRdb, NicheNet v1, NicheNet v2, OmniPath ligrecextra, Pavlicev 2017, Qiao 2014, Ramilowski 2015, connectomeDB2020, iTALK; MELANOCORTIN signalling; secreted signaling; KEGG: hsa04080; Signaling by Podocalyxin-like protein; ligand-receptor; secreted ligand; literature supported; stimulation; PMID 10942578, 1516719, 7774675, 12007532, 11041375, 20371771, 9058374, 19656324
2. ASIP (Agouti-signaling protein): listed by Baccin 2019 (via LIANA), CellPhoneDB v5, CellTalkDB, Cellinker (via LIANA), ConnectomeDB2025, LIANA consensus, LRdb, NicheNet v1, NicheNet v2, OmniPath ligrecextra, Pavlicev 2017, Ramilowski 2015, connectomeDB2020, iTALK; Signaling by Agouti-related protein; ligand-receptor; secreted ligand; literature supported; inhibition; PMID 12851328, 9058374, 14500544, 20371771
3. AGRP (Agouti-related protein): listed by Cellinker (via LIANA), ConnectomeDB2025, LIANA consensus, Pavlicev 2017; inferred from the human pair; PMID 9450927
4. (-)-Morphine: listed by MetaLinksDB; metabolite binding; score 520
5. 2-Arachidonyl Glycerol ether: listed by MetaLinksDB; metabolite binding; score 205
6. ADCYAP1 (Pituitary adenylate cyclase-activating polypeptide): listed by NicheNet v1; predicted
7. ADM (Pro-adrenomedullin): listed by NicheNet v1; predicted
8. ADM2 (Protein ADM2): listed by NicheNet v1; predicted
9. AVP (Vasopressin-neurophysin 2-copeptin): listed by NicheNet v1; predicted
10. Acetaldehyde: listed by MetaLinksDB; metabolite binding; score 322
11. Adenosine: listed by MetaLinksDB; metabolite binding; score 921
12. Alfentanil: listed by MetaLinksDB; metabolite binding; score 273
13. Amitriptyline: listed by MetaLinksDB; metabolite binding; score 286
14. Amoxapine: listed by MetaLinksDB; metabolite binding; score 214
15. Amphetamine: listed by MetaLinksDB; metabolite binding; score 275
16. Anandamide: listed by MetaLinksDB; metabolite binding; score 211
17. CALCA (Calcitonin gene-related peptide 1): listed by NicheNet v1; predicted
18. CALCB (Calcitonin gene-related peptide 2): listed by NicheNet v1; predicted
19. CGA (Glycoprotein hormones alpha chain): listed by NicheNet v1; predicted
20. CRH (Corticotropin-releasing hormone): listed by NicheNet v1; predicted
21. Carvedilol: listed by MetaLinksDB; metabolite binding; score 274
22. Chlorpromazine: listed by MetaLinksDB; metabolite binding; score 267
23. Ciprofloxacin: listed by MetaLinksDB; metabolite binding; score 282
24. Clenbuterol: listed by MetaLinksDB; metabolite binding; score 276
25. Cyclohexylamine: listed by MetaLinksDB; metabolite binding; score 307
26. D-Mannose: listed by MetaLinksDB; metabolite binding; score 322
27. DEFB103B: listed by ConnectomeDB2025; PMID 22364200
28. Desipramine: listed by MetaLinksDB; metabolite binding; score 280
29. Dopamine: listed by MetaLinksDB; metabolite binding; score 925
30. FSHB (Follitropin subunit beta): listed by NicheNet v1; predicted
31. GCG (Pro-glucagon): listed by NicheNet v1; predicted
32. GHRH (Somatoliberin): listed by NicheNet v1; predicted
33. GIP (Gastric inhibitory polypeptide): listed by NicheNet v1; predicted
34. Glycine: listed by MetaLinksDB; metabolite binding; score 283
35. Histamine: listed by MetaLinksDB; metabolite binding; score 935; metabolite activation
36. IAPP (Islet amyloid polypeptide): listed by NicheNet v1; predicted
37. INSL3 (Insulin-like 3): listed by NicheNet v1; predicted
38. LHB (Lutropin subunit beta): listed by NicheNet v1; predicted
39. NPS (Neuropeptide S): listed by NicheNet v1; predicted
40. Norepinephrine: listed by MetaLinksDB; metabolite binding; score 922
41. Nortriptyline: listed by MetaLinksDB; metabolite binding; score 286
42. Oxymetazoline: listed by MetaLinksDB; metabolite binding; score 270
43. PA(16:0/16:0): listed by MetaLinksDB; metabolite binding; score 322
44. PE(16:0/16:0): listed by MetaLinksDB; metabolite binding; score 322
45. PTH (Parathyroid hormone): listed by NicheNet v1; predicted
46. PTH2 (Tuberoinfundibular peptide of 39 residues): listed by NicheNet v1; predicted
47. PTHLH (Parathyroid hormone-related protein): listed by NicheNet v1; predicted
48. Palmitic acid: listed by MetaLinksDB; metabolite binding; score 467; metabolite activation
49. Polyoxyethylene 40 monostearate: listed by MetaLinksDB; metabolite binding; score 287
50. Prazosin: listed by MetaLinksDB; metabolite binding; score 366
51. Prostaglandin E1: listed by MetaLinksDB; metabolite binding; score 271
52. Prostaglandin E2: listed by MetaLinksDB; metabolite binding; score 928
53. RLN1 (Prorelaxin H1): listed by NicheNet v1; predicted
54. RLN2 (Prorelaxin H2): listed by NicheNet v1; predicted
55. RLN3 (Relaxin-3): listed by NicheNet v1; predicted
56. Retinal: listed by MetaLinksDB; metabolite binding; score 322
57. SCT (Secretin): listed by NicheNet v1; predicted
58. Serotonin: listed by MetaLinksDB; metabolite binding; score 935
59. TSHB (Thyrotropin subunit beta): listed by NicheNet v1; predicted
60. Tamsulosin: listed by MetaLinksDB; metabolite binding; score 325
61. Thioproperazine: listed by MetaLinksDB; metabolite binding; score 275
62. Thymidine: listed by MetaLinksDB; metabolite binding; score 205
63. Trazodone: listed by MetaLinksDB; metabolite binding; score 209
64. Trehalose: listed by MetaLinksDB; metabolite binding; score 322
65. VIP (VIP peptides): listed by NicheNet v1; predicted
66. Valsartan: listed by MetaLinksDB; metabolite binding; score 417; metabolite activation
67. beta-Ionone: listed by MetaLinksDB; metabolite binding; score 322